SLC25A43 (Homo sapiens): relations recorded in Comparative Toxicogenomics Database
Pathway Commons computed the links between genes from records about chemicals. Many just mean that two genes share a chemical or a treatment in the cited papers.

SLC25A43 has its expression controlled by NOG [PMID 27188386].
SLC25A43 is affected by Aflatoxin B2 alpha [PMID 30157460]; N(alpha)-methyl-L-tryptophan [PMID 31054353]; aflatoxin B1 [PMID 21632981, 30157460]; all-trans-retinoic acid [PMID 21934132, 33167477]; benzo[a]pyrene [PMID 21632981, 27901495, 30157460]; bisphenol A [PMID 31601247]; copper(II) sulfate [PMID 19549813]; dorsomorphin [PMID 27188386]; doxorubicin [PMID 29803840]; ethyl methanesulfonate [PMID 23649840]; formaldehyde [PMID 23649840]; fulvestrant [PMID 31601247]; methyl methanesulfonate [PMID 23649840]; p-chloromercuribenzoic acid [PMID 26272509, 27188386]; paracetamol [PMID 25704631]; quercetin [PMID 21632981]; sodium dodecyl sulfate [PMID 31734321]; sunitinib [PMID 31533062]; trichostatin A [PMID 24935251]; urethane [PMID 28818685]; valproic acid [PMID 24935251, 29154799].